Relations of Homo sapiens MIR3193 in Comparative Toxicogenomics Database, through Pathway Commons

MIR3193 is affected by chromium(6+) [PMID 35101437].